Type: synthetic organic

Targets:
- PLA2-G7 [PLA2G7] (inhibitor, inhibition; pIC50 10.0; human; PMID 12643913)
- PLA2-G7 [PLA2G7] (inhibitor, inhibition; pIC50 7.5; human; PMID 27933945)
- PLA2-G7 [PLA2G7] (inhibitor, inhibition; pIC50 10.3; human; PMID 27933945)

Ligand: darapladib